Target: hsa-miR-548m
Organism: Homo sapiens
Identifier: MIMAT0005917

Regulation collected from pathway and interaction resources:
1. MYC (Myc proto-oncogene protein) represses transcription of hsa-miR-548m [TransmiR; PMID 24216476]